lta (ZFIN:ZDB-GENE-050601-3)
GO-CAM causal activity model. Organism: Danio rerio.

Annotated activities:
- lta acts causally upstream of or within response to molecule of bacterial origin [direct assay: PMID 19201835]
- lta acts causally upstream of or within response to lipopolysaccharide [direct assay: PMID 19201835]
- lta acts causally upstream of or within response to exogenous dsRNA [direct assay: PMID 19201835]